[Pyruvate dehydrogenase [lipoamide]] kinase isozyme 3, mitochondrial (gene PDK3, UniProt Q15120, HMDBP01508); also called Pyruvate dehydrogenase kinase isoform 3

Organism: Homo sapiens
Type: enzyme
EC: 2.7.11.2
Location: Mitochondrion matrix
General function: Involved in ATP binding
Specific function: Inhibits the mitochondrial pyruvate dehydrogenase complex by phosphorylation of the E1 alpha subunit, thus contributing to the regulation of glucose metabolism
Domains: BCDHK_Adom3 (PF10436), HATPase_c (PF02518)

Associated metabolites:
Adenosine triphosphate; Phosphate; ADP

Gene Ontology:
Function: catalytic activity; two-component sensor activity; protein histidine kinase activity; protein kinase activity; transferase activity, transferring phosphorus-containing groups; kinase activity; nucleoside binding; purine nucleoside binding; adenyl nucleotide binding; adenyl ribonucleotide binding; atp binding; transferase activity; binding
Process: protein amino acid phosphorylation; metabolic process; peptidyl-histidine phosphorylation; cellular metabolic process; phosphorus metabolic process; phosphate metabolic process; signal transduction; regulation of cellular process; regulation of biological process; biological regulation; phosphorylation

References:
PMID 15489334, PMID 15861126, PMID 17532006, PMID 17683942, PMID 17344846, PMID 7499431